Reaction: (R)-3,4-dihydroxymandelate [side 1] = (R)-3,4-dihydroxymandelate [side 2]
Mass and charge balanced. Transport between compartments.
Compounds:
- (R)-3,4-dihydroxymandelate (MNXM3473; chebi:180944), C8H7O5, charge -1, SMILES O=C([O-])[C@H](O)C1=CC(O)=C(O)C=C1

The same reaction in each source database:
- BiGG: 3,4-Dihydroxymandelate [extracellular] = 3,4-Dihydroxymandelate [cytosol]
- BiGG: 3,4-Dihydroxymandelate [model boundary] = 3,4-Dihydroxymandelate [extracellular]
- VMH: 3,4-Dihydroxymandelate [cytosol] => 3,4-Dihydroxymandelate [extracellular]

Names: 3, 4-Dihydroxymandelate Transport, Cytosol; Exchange of 3,4-Dihydroxymandelate

Source identifiers: BiGG 34DHOXMANDte, BiGG EX_34dhoxmand_e, VMH 34DHOXMANDte
MetaNetX MNXR156340
